Organism: Homo sapiens

Complexes listed under this subunit:
- [this subunit] x2 [PDB; PDB:5fii, PDB:2pah, PDB:6n1k, PDB:6hyc]

Subunit: PAH